Organism: Homo sapiens
Source: CellChatDB complex, pathway

Members (41):
- APCDD1, BAMBI, CER1, DKK1, DKK2, DKK4, DRAXIN, FRZB, IGFBP4, NOTUM, PORCN, RNF43, RSPO1, RSPO2, RSPO3, RSPO4, SERPINF1, SFRP1, SFRP2, SFRP4, SFRP5, SOST, SOSTDC1, WIF1, WNT1, WNT10A, WNT10B, WNT16, WNT2, WNT2B, WNT3, WNT3A, WNT4, WNT6, WNT7A, WNT7B, WNT8A, WNT8B, WNT9A, WNT9B, ZNRF3

Category: WNT